Possible Homo sapiens genes, matched automatically to the figure's text: DLX1, WNT1, WNT5A, WNT6, WNT7A, WNT8A, WNT8B, WNT10B, WNT2B, WNT16, WNT2, WNT3, WNT7B, WNT11, WNT9A, WNT9B, WNT4, WNT10A, WNT5B, WNT3A, CTNNB1

Caption: A diagram for the molecular mechanism. miR-4429 inhibits PCa growth through inhibiting the DLX1/Wnt/β-catenin axis
Paper: MicroRNA-4429 suppresses proliferation of prostate cancer cells by targeting distal-less homeobox 1 and inactivating the Wnt/β-catenin pathway. Jinguo Wang, et al. BMC Urol. 2021;21:40. PMC7980590, F7
Pathway figure: Diagram for the molecular mechanism
